An enzyme

Reaction:
- CDP-ethanolamine + 1,2-diacyl-sn-glycerol = CMP + a phosphatidylethanolamine

Reactions in KEGG:
- CMP-2-aminoethylphosphonate + 1,2-Diacyl-sn-glycerol <=> CMP + Diacylglyceryl-2-aminoethylphosphonate (R04920)
- CDP-ethanolamine + 1-Alkyl-2-acylglycerol <=> CMP + 1-Alkyl-2-acylglycerophosphoethanolamine (R06364)
- O-1-Alk-1-enyl-2-acyl-sn-glycero-3-phosphoethanolamine + CMP <=> 1-Alkenyl-2-acylglycerol + CDP-ethanolamine (R07384)
- CDP-ethanolamine + 1,2-Diacyl-sn-glycerol <=> CMP + Phosphatidylethanolamine (R02057)

Substrates:
- CDP-ethanolamine; 1,2-diacyl-sn-glycerol

Products:
- CMP; phosphatidylethanolamine

Pathways:
- Phosphonate and phosphinate metabolism (map00440)
- Glycerophospholipid metabolism (map00564)
- Ether lipid metabolism (map00565)
- Metabolic pathways (map01100)
- Biosynthesis of secondary metabolites (map01110)

The enzyme described above: ethanolaminephosphotransferase
EC 2.7.8.1
Class: Transferases > Transferring phosphorus-containing groups > Transferases for other substituted phosphate groups
Systematic name: CDP-ethanolamine:1,2-diacyl-sn-glycerol ethanolaminephosphotransferase
Also called: EPT; diacylglycerol ethanolaminephosphotransferase; CDPethanolamine diglyceride phosphotransferase; phosphorylethanolamine-glyceride transferase; CDP-ethanolamine:1,2-diacylglycerol ethanolaminephosphotransferase

Orthologs:
- choline/ethanolamine phosphotransferase (CEPT1, K13644): human CEPT1
- ethanolaminephosphotransferase (EPT1, K00993): human SELENOI; budding yeast EPT1; Arabidopsis AAPT1, AAPT2

History:
- EC 2.7.8.1 created 1961

References:
- KENNEDY EP and WEISS SB. The function of cytidine coenzymes in the biosynthesis of phospholipides. J Biol Chem 222:193-214 (1956) PMID:13366993
